# (R)-mandelonitrile oxidase
EC 1.1.3.49
Class: Oxidoreductases > Acting on the CH-OH group of donors > With oxygen as acceptor
Systematic name: (R)-mandelonitrile:oxygen oxidoreductase
Also called: ChuaMOX (gene name)

[Reaction]
- (R)-mandelonitrile + O2 = benzoyl cyanide + H2O2

[Reactions in KEGG]
- Mandelonitrile + Oxygen <=> Benzoyl cyanide + Hydrogen peroxide (R11380)

[Substrates]
- (R)-mandelonitrile; O2

[Products]
- benzoyl cyanide; H2O2

[Comment]
- Contains FAD. The enzyme, characterized from the millipede Chamberlinius hualienensis, is segregated from its substrate, which is contained in special sacs. The sacs are ruptured during defensive behavior, allowing the enzyme and substrate to mix in special reaction chambers leading to production of the defensive chemical benzoyl cyanide.

[Orthologs]
- (R)-mandelonitrile oxidase (ChuaMOX, K21270)

[History]
- EC 1.1.3.49 created 2016

[References]
- Ishida Y et al. A sacrificial millipede altruistically protects its swarm using a drone blood enzyme, mandelonitrile oxidase. Sci Rep 6:26998 (2016) PMID:27265180
